DBN1 (drebrin 1)
Signalling relations curated in SPIKE. Organism: Homo sapiens.

- Upstream: ABL2 regulates (effect not stated) DBN1 by phosphorylation [Colicelli 2010, PMID 20841568] [Boyle 2007, PMID 17892306]
- Interacts with: RIPK3 (Y2H) [PMID 14743216, 17145710]; IKBKG (Y2H) [PMID 14743216, 17145710]; MPRIP [PMID 14743216]; GRB2 (Y2H) [PMID 17145710]; MAP3K3 (Y2H) [PMID 14743216, 17145710]; SUPT5H (Y2H) [PMID 16169070, 17145710]; NIPBL (IP) [PMID 16169070]; HOMER2 (IP) [PMID 16189514]